Pathway figure: FADS2 Genetic Variance in Combination with Fatty Acid Intake Might Alter Composition of the Fatty Acids in Brain
Paper: FADS2 Genetic Variance in Combination with Fatty Acid Intake Might Alter Composition of the Fatty Acids in Brain. Thais S. Rizzi, et al. PLoS One. 2013;8(6):e68000. PMC3694926, F1
Possible Homo sapiens genes, matched automatically to the figure's text: FADS2, FADS1, FOXC1

Caption: . Endogenous pathway for LC-PUFA synthesis DHA, EPA and ARA by enzymatic desaturation and chain elongation steps.
